Possible Homo sapiens genes, matched automatically to the figure's text: ANGPT2, VPS51, TEK, TIE1, AKT1, AKT2, AKT3, NFKB1, MMP14

Caption: In sepsis Ang-2 acts as an antagonist of Tie 2 which results in disruption of protective Ang-1/Tie 2 signalling. The antagonistic effects of Ang-2 leads to increased inflammation and inhibition of the vascular stabilising Akt signalling pathway. Moreover, the vascular barrier protective effects of Tie 2 are abrogated by the cleaving properties of MMP14
Paper: Vascular leak in sepsis: physiological basis and potential therapeutic advances. Ross R. McMullan, et al. Crit Care. 2024;28(NA). PMC10961003, F4
Pathway figure: In sepsis Ang-2 acts as an antagonist of Tie 2 which results in disruption of protective Ang-1/Tie 2 signalling
